Glutathione Synthetase Deficiency
Source: PathBank, through Pathway Commons. Organism: Homo sapiens.
Genes (11): ANPEP, CASP7, GCLC, GCLM, GGCT, GGT6, GPX1, GSR, GSS, GSTO2, OPLAH
Small molecules (17): 5-oxo-L-proline; ADP; ATP; L-alanine; L-cysteine; L-cysteinylglycine; L-gamma-glutamyl-L-cysteine; L-glutamic acid; S-(methyl)glutathione; bromomethane; gamma-Glu-Ala; glutathione; glutathione disulfide; glycine; hydrogen bromide; hydrogen peroxide; phosphoric acid
These relations were computed from reaction records, so a cited paper may support only one of the underlying steps.

Network:
- ANPEP catalyses a step that precedes the step catalysed by GCLC, GCLM [PMID 12675513].
- CASP7 catalyses a step that precedes the step catalysed by GCLC, GCLM.
- Each of GCLC, GCLM catalyses a step that precedes the step catalysed by GGCT [PMID 7826375, 9675072, 17932939, 18515354]; GSS [PMID 447639, 7646467, 7826375, 8896573, 9675072, 10369661 and 1 more].
- GGCT catalyses a step that precedes the step catalysed by GCLC, GCLM [PMID 10515893, 10733484, 12663448, 17932939, 18515354]; OPLAH [PMID 2570694, 9516961, 9751079, 17932939, 18515354, 21651516 and 1 more].
- GGT6 catalyses a step that precedes the step catalysed by ANPEP, CASP7; GCLC, GCLM [PMID 9080, 19463, 2573352, 7826375, 8813074, 9675072 and 7 more].
- GSS catalyses a step that precedes the step catalysed by GPX1 [PMID 807573, 2501828, 3457020, 5549561, 6816802, 7646467 and 9 more].
- GSTO2 catalyses a step that precedes the step catalysed by GGT6.
- OPLAH catalyses a step that precedes the step catalysed by GCLC, GCLM [PMID 7826375, 9516961, 9675072, 9751079, 10515893, 10733484 and 3 more].
- Each of S-(methyl)glutathione, L-alanine is consumed under control of GGT6.
- Each of ATP, L-glutamic acid, L-cysteine is consumed under control of GCLC, GCLM.
- glycine is consumed under control of GSS.
- hydrogen peroxide is consumed under control of GPX1 [PMID 807573, 3457020, 5549561, 8204670, 8428933, 10833429 and 10 more].
- glutathione is consumed under control of GGT6 [PMID 9080, 19463, 2573352, 8813074, 17924658, 18357469 and 2 more]; GPX1 [PMID 10833429, 10919671, 12398934, 12829378, 23152058, 25047527]; GSR, GSTO2.
- L-gamma-glutamyl-L-cysteine is consumed under control of GGCT, GSS.
- glutathione disulfide is consumed under control of GSR.
- 5-oxo-L-proline is consumed under control of OPLAH.
- bromomethane is consumed under control of GSTO2.
- L-cysteinylglycine is consumed under control of ANPEP [PMID 6126478, 12675513]; CASP7.
- gamma-Glu-Ala is consumed under control of GGCT [PMID 2570694].
- Each of S-(methyl)glutathione, 5-oxo-L-proline is used to produce L-glutamic acid.
- Each of ATP, L-glutamic acid, L-cysteine is used to produce ADP, L-gamma-glutamyl-L-cysteine, phosphoric acid.
- Each of glycine, glutathione disulfide is used to produce glutathione.
- hydrogen peroxide is used to produce glutathione disulfide.
- glutathione is used to produce L-cysteinylglycine, S-(methyl)glutathione, gamma-Glu-Ala, glutathione disulfide, hydrogen bromide.
- L-alanine is used to produce L-cysteinylglycine [PMID 7892271]; gamma-Glu-Ala.
- L-gamma-glutamyl-L-cysteine is used to produce 5-oxo-L-proline, L-cysteine, glutathione.
- bromomethane is used to produce S-(methyl)glutathione, hydrogen bromide.
- L-cysteinylglycine is used to produce L-cysteine, glycine [PMID 6126478, 12675513].
- gamma-Glu-Ala is used to produce 5-oxo-L-proline, L-alanine.
- ANPEP controls production of L-cysteine, glycine [PMID 6126478, 12675513].
- CASP7 controls production of L-cysteine, glycine.
- Each of GCLC, GCLM controls production of ADP, L-gamma-glutamyl-L-cysteine, phosphoric acid.
- GGCT controls production of L-alanine [PMID 2570694]; 5-oxo-L-proline, L-cysteine.
- GGT6 controls production of L-cysteinylglycine, L-glutamic acid, gamma-Glu-Ala.
- GPX1 controls production of glutathione disulfide.
- GSR controls production of glutathione [PMID 18638483]; glutathione disulfide.
- GSS controls production of glutathione [PMID 18487201].
- GSTO2 controls production of S-(methyl)glutathione, hydrogen bromide.
- OPLAH controls production of L-glutamic acid.
- ATP reacts with L-cysteine, L-glutamic acid.
- glycine reacts with L-gamma-glutamyl-L-cysteine.
- L-glutamic acid reacts with L-cysteine.
- hydrogen peroxide reacts with glutathione [PMID 3619451, 3693360, 9639555, 10833429, 10919671, 12398934 and 5 more].
- glutathione reacts with L-alanine, bromomethane.
- Found in complexes with one another: GCLC, GCLM [PMID 9675072, 9841880, 14681455, 21657237].